Pathway: N(7)-methylguanine-tRNA biosynthesis
Organism: Pseudomonas putida (strain ATCC 47054 / DSM 6125 / CFBP 8728 / NCIMB 11950 / KT2440)

Class: tRNA modification

Member: tRNA (guanine-N(7)-)-methyltransferase, gene trmB (PP_5103), UniProt Q88CS7, EC 2.1.1.33
  guanosine(46) in tRNA + S-adenosyl-L-methionine = N(7)-methylguanosine(46) in tRNA + S-adenosyl-L-homocysteine [RHEA:42708]
  Function: Catalyzes the formation of N(7)-methylguanine at position 46 (m7G46) in tRNA.
  Evidence for the pathway: by sequence model
